DRD1-DRD3 complex
Homo sapiens, CORUM

The formation of D(1)-D(3) receptor heteromers was demonstrated by fluorescence resonance energy transfer and bioluminescence resonance energy transfer techniques in transfected mammalian cells. In membrane preparations from these cells, a synergistic D(1)-D(3) intramembrane receptor-receptor interaction was observed, by which D(3) receptor stimulation enhances D(1) receptor agonist affinity, indicating that the D(1)-D(3) intramembrane receptor-receptor interaction is a biochemical characteristic of the D(1)-D(3) receptor heteromer. The same biochemical characteristic was also observed in membrane preparations from brain striatum, demonstrating the striatal co-localization and heteromerization of D(1) and D(3) receptors. According to the synergistic D(1)-D(3) intramembrane receptor-receptor interaction, experiments in reserpinized mice showed that D(3) receptor stimulation potentiates D(1) receptor-mediated behavioral effects by a different mechanism than D(2) receptor stimulation. The present study shows that a main functional significance of the D(3) receptor is to obtain a stronger dopaminergic response in the striatal neurons that co-express the two receptors (PMID: 18644790).

Functions: G protein-coupled receptor signaling pathway; G protein-coupled dopamine receptor signaling pathway
Cell line: HEK- 293T cells
Purification: bioluminescence resonance energy transfer; fluorescent resonance energy transfer
Reference: PMID 18644790

Subunits (2):
- DRD1 (dopamine receptor D1): D(1A) dopamine receptor
- DRD3 (dopamine receptor D3): D(3) dopamine receptor
